Causal activity model. Organism: Schizosaccharomyces pombe, Schizosaccharomyces pombe 972h-.

1. L-glutamate N-acetyltransferase activity, acting on acetyl-CoA as donor, enabled by arg6 [biological aspect of ancestor: GO_REF:0000033]
   input: acetyl-CoA(4-) (located in mitochondrial matrix); L-glutamate(1-) (located in mitochondrial matrix)
   occurs in: mitochondrial matrix [GO_REF:0000033]
   part of: L-arginine biosynthetic process [PMID 17248775]
   provides input for step 2 (arg11 acetylglutamate kinase activity) [biological aspect of ancestor: GO_REF:0000033]
2. acetylglutamate kinase activity, enabled by arg11 [biological aspect of ancestor: GO_REF:0000033]
   occurs in: mitochondrial matrix [GO_REF:0000033, PMID 1313366]
   part of: L-arginine biosynthetic process [PMID 1313366]
   provides input for step 3 (arg11 N-acetyl-gamma-glutamyl-phosphate reductase (NADP+) activity) [biological aspect of ancestor: GO_REF:0000033]
3. N-acetyl-gamma-glutamyl-phosphate reductase (NADP+) activity, enabled by arg11 [biological aspect of ancestor, mutant phenotype: GO_REF:0000033, PMID 1313366]
   occurs in: mitochondrial matrix [GO_REF:0000033, PMID 1313366]
   part of: L-arginine biosynthetic process [PMID 1313366]
   provides input for step 4 (arg1 N2-acetyl-L-ornithine:2-oxoglutarate 5-transaminase activity) [biological aspect of ancestor, mutant phenotype: GO_REF:0000033, PMID 1313366]
4. N2-acetyl-L-ornithine:2-oxoglutarate 5-transaminase activity, enabled by arg1 [sequence similarity: GO_REF:0000024]
   occurs in: mitochondrial matrix [GO_REF:0000033]
   output: N(2)-acetyl-L-ornithine (located in mitochondrial matrix) [GO_REF:0000024]
   part of: L-arginine biosynthetic process [PMID 20435771]
   provides input for step 5 (aga1 L-glutamate N-acetyltransferase activity, acting on acetyl-L-ornithine as donor) [sequence similarity: GO_REF:0000024]
5. L-glutamate N-acetyltransferase activity, acting on acetyl-L-ornithine as donor, enabled by aga1 [author statement without traceable support, sequence similarity: GO_REF:0000024]
   N(2)-acetyl-L-ornithine (located in mitochondrial matrix) + L-glutamate(1-) (located in mitochondrial matrix) => L-ornithine (located in mitochondrial matrix) [GO_REF:0000024]
   occurs in: mitochondrial matrix [GO_REF:0000033]
   part of: L-arginine biosynthetic process [PMID 32896087]
6. ornithine carbamoyltransferase activity, enabled by arg3 [biological aspect of ancestor, mutant phenotype: GO_REF:0000033, PMID 1313366, PMID 18849471]
   L-ornithine (located in mitochondrial matrix) => L-citrulline zwitterion (located in mitochondrial matrix) [GO_REF:0000033, PMID 1313366, PMID 18849471]
   occurs in: mitochondrial matrix [GO_REF:0000111]
   part of: L-arginine biosynthetic process [GO_REF:0000033, PMID 1313366, PMID 18849471]
   provides input for step 7 (SPBC365.16 dicarboxylic acid transmembrane transporter activity) [biological aspect of ancestor, mutant phenotype: GO_REF:0000033, PMID 1313366, PMID 18849471]
7. dicarboxylic acid transmembrane transporter activity, enabled by SPBC365.16 [author statement without traceable support: GO_REF:0000051]
   L-citrulline zwitterion (located in mitochondrial matrix) => L-citrulline zwitterion (located in cytosol) [GO_REF:0000051]
   occurs in: mitochondrial membrane [GO_REF:0000051]
   part of: mitochondrial transmembrane transport [GO_REF:0000051]
   provides input for step 8 (arg12 argininosuccinate synthase activity) [author statement without traceable support: GO_REF:0000051]
8. argininosuccinate synthase activity, enabled by arg12 [biological aspect of ancestor, mutant phenotype: GO_REF:0000033, PMID 15704224]
   input: L-citrulline zwitterion (located in cytosol) [GO_REF:0000033, PMID 15704224]
   occurs in: cytosol [PMID 16823372]
   part of: L-arginine biosynthetic process [GO_REF:0000033, PMID 15704224]
   provides input for step 10 (arg41 argininosuccinate lyase activity) [biological aspect of ancestor, mutant phenotype: GO_REF:0000033, PMID 15704224]; step 9 (arg7 argininosuccinate lyase activity) [biological aspect of ancestor, mutant phenotype: GO_REF:0000033, PMID 15704224]
9. argininosuccinate lyase activity, enabled by arg7 [biological aspect of ancestor, mutant phenotype: GO_REF:0000033, PMID 1868575]
   occurs in: cytosol [GO_REF:0000033, PMID 16823372]
   output: L-argininium(1+) (located in cytosol) [GO_REF:0000033, PMID 1868575]
   part of: L-arginine biosynthetic process [GO_REF:0000033]
10. argininosuccinate lyase activity, enabled by arg41 [biological aspect of ancestor: GO_REF:0000033]
   occurs in: cytosol [GO_REF:0000033, PMID 16823372]
   output: L-argininium(1+) (located in cytosol) [GO_REF:0000024]
   part of: L-arginine biosynthetic process [GO_REF:0000033]
11. arginine-tRNA ligase activity, enabled by msr1 [biological aspect of ancestor: GO_REF:0000033]
   L-argininium(1+) (located in mitochondrial matrix) + SPMITTRNAARG.02 + SPMITTRNAARG.01 => Arg-tRNA(Arg) [GO_REF:0000033]
   occurs in: mitochondrial matrix [GO_REF:0000111]
   part of: tRNA aminoacylation for protein translation [GO_REF:0000033]
12. L-arginine transmembrane transporter activity, enabled by protein
   L-argininium(1+) (located in cytosol) => L-argininium(1+) (located in mitochondrial matrix)
   occurs in: mitochondrial matrix
   part of: L-arginine transmembrane transport

Gene products: SPBC365.16, SPMITTRNAARG.01, SPMITTRNAARG.02, aga1, arg1, arg11, arg12, arg3, arg41, arg6, arg7, msr1

Model: L-arginine biosynthetic process (GO:0006526)